Relations of Homo sapiens ATG5 in PhosphoSitePlus, through Pathway Commons

ATG5 has its phosphorylation controlled by PAK1 [PMID 32186433, 36528756].